Carbocisteine
KEGG drug group DG01071

Members:
* D06393  Carbocysteine (USAN); Carbocisteine (INN)
* D00175  L-Carbocisteine (JP19)  <JP>
* D07618  Carbocisteine sodium salt

Comment:
* ATC code: R05CB03
